Curated chemical-gene interactions, Comparative Toxicogenomics Database
Organism: Stomoxys calcitrans

Effects on cell and tissue processes:
- the compound results in increased response to odorant, in Arthropod Antennae (PMID 23564737)

Compound: alpha-terpineol (MeSH C016775)
